N(alpha)-gamma-L-Glutamylhistamine
KEGG compound C04138
Also called: Nalpha-gamma-L-glutamylhistamine

[Properties]
  Formula: C10H16N4O3
  Exact mass: 240.1222
  Mol weight: 240.26

[Reactions]
  ATP + L-Glutamate + Histamine <=> Products of ATP breakdown + N(alpha)-gamma-L-Glutamylhistamine (R07643, EC 6.3.2.18)

[Cross-references]
  PubChem: 6824
  ChEBI: 30307
  J-GLOBAL: J1.804.803E
